Pathway figure: Metscape gene-compounds metabolic network views of top IPA canonical pathway and biological function/disease
Paper: Metabolomics of Apc Min/+  mice genetically susceptible to intestinal cancer. Jean-Eudes J Dazard, et al. BMC Syst Biol. 2014;8:72-72. PMC4099115, F3
Possible Homo sapiens genes, matched automatically to the figure's text: MT-TA, POLR2G, RNGTT, POLR3F, POLR2K, POLR2D, POLR3B, POLR2F, POLR3K, POLR1E, POLR2B, PARP16, NNMT, PARP11, PARP1, PARP3, PARP12, TNKS, TNKS2, PARP2, PARP4, TIPARP, PARP14, BST1, PARP10, ART4, ART3, ART5
Possible Mus musculus genes, matched automatically to the figure's text: mt-Ta, Polr2g, Rngtt, Polr3f, Polr2k, Polr2d, Polr3b, Polr2f, Polr3k, Polr1e, Polr2b, Parp16, Nnmt, Parp11, Parp1, Parp3, Parp12, Tnks, Tnks2, Parp2, Parp4, Tiparp, Parp14, Bst1, Parp10, Art4, Art3, Art5

Caption: Metscape gene-compounds metabolic network views of top IPA canonical pathway and biological function/disease. Integrated Metscape genes-compounds metabolic network view for (A) the “tRNA Charging” canonical pathway and (B) the “Gastrointestinal Cancer” canonical function/disease found by Ingenuity Pathway Analysis (Additional file : Table S6). Close-up views (top left and bottom left) are excerpts of the corresponding global Metscape genes-compounds network views (lower right). Hexagonal nodes (transparent) and circle nodes (blue) represent metabolic compounds and genes, respectively. Hexagonal nodes with red border paintings indicate metabolites present in our list (plasma metabolites listed in Table and Additional file : Table S5). Notice the high node degree of these networks (number of connections a node has to other nodes) and the two most prominent hub configurations formed by Pyrophosphate (top left) in relation to numerous RNA polymerase genes (A) and by Nicotinamide (bottom left) in relation to numerous PARP genes (B).
